Reaction: NADH (MNXM10) + all-trans-retinoate (MNXM1364381) + a cellular-retinol-binding protein (MNXM7159) = an all-trans retinal-[cellular-retinol-binding-protein] (MNXM11206) + NAD(+) (MNXM8) + H2O (WATER)
Not balanced or not checked.

The same reaction in each source database:
- MetaCyc: an all-trans retinal-[cellular-retinol-binding-protein] + NAD+ + H2O => all-trans-retinoate + NADH + 2 H+ + a cellular-retinol-binding protein
- ModelSEED: H2O + NAD + CRPB-all-trans-Retinal = NADH + H+ + Tretin M + Cellular-Retinol-Binding-Proteins

Names: RXN-12585.c; retinal dehydrogenase
EC numbers: 1.2.1.36 (retinal dehydrogenase)
Source identifiers: MetaCyc RXN-12585, ModelSEED rxn23020
MetaNetX MNXR117644
